GlcNAc-N-acetyl-tunicaminyl-uracil (cpd32888) in ModelSEED biochemistry

formula C25H38N4O16, charge 0, mass 650.592; SMILES CC(=O)N[C@H]1[C@H](O[C@H]2O[C@H](CO)[C@@H](O)[C@H](O)[C@H]2NC(C)=O)O[C@H](CC(O)[C@H]2O[C@@H](n3ccc(=O)[nH]c3=O)[C@H](O)[C@@H]2O)[C@H](O)[C@@H]1O; InChIKey QOPXETCBORBLIL-BQWTVJSKSA-N

Synonyms: N-acetyl-D-glucosaminyl-N-acetyl-tunicaminyl-uracil

MetaCyc CPD-19365

Formed in:
- UDP-N-acetylglucosamine + N-acetyl-tunicaminyl-uracil <=> UDP + H+ + GlcNAc-N-acetyl-tunicaminyl-uracil (rxn46032, EC 2.4.1.M16)
Consumed in:
- H2O + GlcNAc-N-acetyl-tunicaminyl-uracil <=> Acetate + GlcNAc-tunicaminyl-uracil (rxn42034, EC 3.5.1.M4)